KCNJ5: innate immunity interactions
Curated in InnateDB. Organism: Homo sapiens.

ADRB2 interacts with KCNJ5 (physical association). affinity chromatography technology, PMID 12297500; coimmunoprecipitation, epithelial cell, embryonic kidney cell line, PMID 12297500
KCNJ5 interacts with DRD4 (physical association). affinity chromatography technology, PMID 12297500; coimmunoprecipitation, fibroblast, kidney, PMID 12297500
KCNJ6 interacts with KCNJ5 (physical association). coimmunoprecipitation, fibroblast, kidney, PMID 12297500